# F-type H+-transporting ATPase subunit a
KEGG ortholog K02108
Symbol: ATPF0A, atpB

[Pathways]
* Oxidative phosphorylation (map00190)
* Photosynthesis (map00195)
* Metabolic pathways (map01100)

[Modules]
* F-type ATPase, prokaryotes and chloroplasts (M00157)

[Functional classification]
* KEGG Orthology (KO) > Brite Hierarchies > Protein families: metabolism > Photosynthesis proteins
* KEGG Orthology (KO) > Brite Hierarchies > Protein families: genetic information processing > Chaperones and folding catalysts
* Photosynthesis proteins > Photosystem and electron transport system > F-type ATPase [OT]
* Chaperones and folding catalysts > Other chaperones and cochaperones > PapD

[Genes in model organisms]
* Arabidopsis thaliana (thale cress): atpI
* Escherichia coli K-12 MG1655: atpB
* Bacillus subtilis subsp. subtilis 168: atpB
* Oryza sativa japonica (Japanese rice): atpI
* Mycobacterium tuberculosis H37Rv: atpB
* Pseudomonas aeruginosa PAO1: atpB
* Synechocystis sp. PCC 6803: atpI

[Cross-references]
* COG: COG0356
* TC: 3.A.2.1

[References]
* Pierson HE et al. Interaction with monomeric subunit c drives insertion of ATP synthase subunit a into the membrane and primes a-c complex formation. J Biol Chem 286:38583-91 (2011) doi:10.1074/jbc.M111.294868
